Reaction class: N4x-N4y:*-O1b:C8y+C8y-C8y+C8y
KEGG reaction class RC03524 (atom-type changes at the reaction centre, the different atoms and the matched atoms)

Substrate-product pairs
  Aurachin D / Aurachin C

Reactions
  Aurachin D + NADPH + H+ + Oxygen <=> Aurachin C + NADP+ + H2O (R12051)

Pathways
  Biosynthesis of various antibiotics (rn00998)
  Metabolic pathways (rn01100)
  Biosynthesis of secondary metabolites (rn01110)

Orthologs
  aurachin D monooxygenase [EC:1.14.13.-] (K22800)
